# Brain cortex
Organism: Homo sapiens
Source: UniProt tissue, tissue

Members (30):
- ADCY8, AKAP8L, ATP2B1, ATP2B2, ATP2B4, CAMTA1, CYP2D7, FOXJ1, GLS, GRM2, GRM3, GUCY1A1, GUCY1B1, HTR1B, HTR2A, HTR3B, HTT, KCNA2, KCNK1, KIAA0319, KIAA0319L, KIAA0513, NPTN, OPRD1, PEAR1, PPP1R14D, PRPF40A, PSCA, SERPINI1, SPHK1